EC 2.4.1.109: dolichyl-phosphate-mannose--protein mannosyltransferase

Reaction catalysed:
- a di-trans,poly-cis-dolichyl beta-D-mannosyl phosphate + L-seryl-[protein] = 3-O-(alpha-D-mannosyl)-L-seryl-[protein] + a di-trans,poly-cis-dolichyl phosphate + H(+)
- a di-trans,poly-cis-dolichyl beta-D-mannosyl phosphate + L-threonyl-[protein] = 3-O-(alpha-D-mannosyl)-L-threonyl-[protein] + a di-trans,poly-cis-dolichyl phosphate + H(+)
Other names: dolichol phosphomannose-protein mannosyltransferase; dolichyl-phosphate-mannose-protein mannosyltransferase
Comments:
- Transfers mannosyl residues to the hydroxy of serine or threonine residues, producing cell-wall mannoproteins.
- Acts only on long-chain alpha-dihydropolyprenyl derivatives, larger than C35.
Class: Transferases (EC 2.-.-.-) > Glycosyltransferases (EC 2.4.-.-) > Hexosyltransferases (EC 2.4.1.-)
Rhea reactions: a di-trans,poly-cis-dolichyl beta-D-mannosyl phosphate + L-seryl-[protein] = 3-O-(alpha-D-mannosyl)-L-seryl-[protein] + a di-trans,poly-cis-dolichyl phosphate + H(+) (RHEA:17377); a di-trans,poly-cis-dolichyl beta-D-mannosyl phosphate + L-threonyl-[protein] = 3-O-(alpha-D-mannosyl)-L-threonyl-[protein] + a di-trans,poly-cis-dolichyl phosphate + H(+) (RHEA:53396)
Pathways recorded on its proteins:
- Protein modification; protein glycosylation (41)

Swiss-Prot proteins (44 in 13 organisms):
- Aspergillus fumigatus (strain ATCC MYA-4609 / CBS 101355 / FGSC A1100 / Af293) (Neosartorya fumigata): pmt4 (Q4WCG5)
- Caenorhabditis elegans: F38B6.6 (Q20144)
- Candida albicans (strain SC5314 / ATCC MYA-2876) (Yeast): PMT1 (O74189), PMT2 (Q5ADM9), PMT4 (Q59X23), PMT5 (Q5ACU3), PMT6 (Q5A688)
- Danio rerio (Zebrafish) (Brachydanio rerio): pomt1 (F1QF89), pomt2 (F1Q8R9)
- Dictyostelium discoideum (Social amoeba): DDB_G0275853 (Q8MXQ3)
- Drosophila melanogaster (Fruit fly): rt (Q9VTK2), tw (Q9W5D4), Tmtc1 (Q9VQE9), Tmtc2 (Q9V3X5), Tmtc3 (Q7K4B6), Tmtc4 (Q9VF81)
- Drosophila pseudoobscura pseudoobscura (Fruit fly): rt (Q2LZ62), tw (Q29IL2)
- Homo sapiens (Human): POMT1 (Q9Y6A1), POMT2 (Q9UKY4), TMEM260 (Q9NX78), TMTC1 (Q8IUR5), TMTC2 (Q8N394), TMTC3 (Q6ZXV5), TMTC4 (Q5T4D3)
- Mus musculus (Mouse): Pomt1 (Q8R2R1), Pomt2 (Q8BGQ4), Tmem260 (Q8BMD6), Tmtc1 (Q3UV71), Tmtc2 (Q56A06), Tmtc3 (Q8BRH0), Tmtc4 (Q8BG19)
- Rattus norvegicus (Rat): Pomt1 (Q99PR0)
- Saccharomyces cerevisiae (strain ATCC 204508 / S288c) (Baker's yeast): PMT1 (P33775), PMT2 (P31382), PMT3 (P47190), PMT4 (P46971), PMT5 (P52867), PMT6 (P42934), PMT7 (Q06644)
- Schizosaccharomyces pombe (strain 972 / ATCC 24843) (Fission yeast): ogm1 (O13898), ogm2 (Q9C100), ogm4 (O42933)
- Xenopus laevis (African clawed frog): tmtc2 (Q6DCD5)
